Organism: Homo sapiens

Regulation collected from pathway and interaction resources:
1. AR (Androgen receptor) regulates transcription of [this gene product] [HTRIdb; PMID 20610535]

Intercellular roles and location: intracellular

Target: TRIM16L
Identifier: Q309B1
Protein name: Tripartite motif-containing protein 16-like protein